Category: Zinc (Zn2+)-Iron (Fe2+) Permease (ZIP)
Organism: Homo sapiens
Source: TCDB, family

Members (14):
- SLC39A1, SLC39A10, SLC39A11, SLC39A12, SLC39A13, SLC39A14, SLC39A2, SLC39A3, SLC39A4, SLC39A5, SLC39A6, SLC39A7, SLC39A8, SLC39A9